Pathway figure: Canonical PI3K signaling pathway
Paper: Class I PI3K in oncogenic cellular transformation. Li Zhao, et al. Oncogene. ;27(41):5486-5496. PMC2757120, F1
Candidate Homo sapiens genes, from OCR of the figure and alias matching: PTEN, IRS1, PDK1, TSC1, TSC2, GSK3B, RHEB, MYC, JUN
Candidate Mus musculus genes, from OCR of the figure and alias matching: Pten, ras, Irs1, Pdk1, Tsc1, Tsc2, Gsk3b, Rheb, Myc, Jun, tor

Caption: The canonical PI3K signaling pathway. PI3Ks can be activated by RTKs (with or without adaptors such as IRS1) or GPCRs. Ras is an additional positive regulator of PI3K, probably by facilitating membrane localization. The phosphatase PTEN dephosphorylates the product of PI3K, PIP3 at the 3-positiion and thus acts as the exact enzymatic antagonist of PI3K. PIP3 initiates downstream signaling by recruiting the serine-threonine kinases AKT and PDK1. PDK1 phosphorylates and thereby activates Akt. Three major signaling branches originate from Akt. Akt-mediated phosphorylation of GSK3β and of FOXO directly and indirectly controls transcriptional activities and cellular growth and survival (blue icons). The signal proceeding through the TSC complex, RHEB, and TOR affects primarily protein synthesis (beige icons). A positive feed-back loop extends from the TOR-RICTOR complex to Akt, resulting in additional activating phosphorylation of Akt. A negative feed-back loop consists of the S6K-mediated phosphorylation of IRS1.
